Enzyme: pyridoxamine-phosphate transaminase
EC 2.6.1.54
Class: Transferases > Transferring nitrogenous groups > Transaminases
Systematic name: pyridoxamine-5'-phosphate:2-oxoglutarate aminotransferase (D-glutamate-forming)
Also called: pyridoxamine phosphate aminotransferase; pyridoxamine 5'-phosphate-alpha-ketoglutarate transaminase; pyridoxamine 5'-phosphate transaminase

## Reaction
* pyridoxamine 5'-phosphate + 2-oxoglutarate = pyridoxal 5'-phosphate + D-glutamate

## Reactions in KEGG
* Pyridoxamine + 2-Oxoglutarate <=> Pyridoxal + D-Glutamate (R05839)
* Pyridoxamine phosphate + 2-Oxoglutarate <=> Pyridoxal phosphate + D-Glutamate (R01580)

## Substrates
* pyridoxamine 5'-phosphate; 2-oxoglutarate

## Products
* pyridoxal 5'-phosphate; D-glutamate

## Pathways
* Vitamin B6 metabolism (map00750)
* Microbial metabolism in diverse environments (map01120)

## Comment
* Also acts, more slowly, on pyridoxamine.

## History
* EC 2.6.1.54 created 1976

## References
* Tani Y et al. Studies on vitamin B6 metabolism in microorganisms. Part X. Further purification and characterization of pyridoxamine 5'-phosphate-alpha-ketoglutarate transaminase from Clostridium kainantoi. Agric Biol Chem 36:181-188 (1972)
